Curated chemical-gene interactions, Comparative Toxicogenomics Database
Organism: Homo sapiens

The compound results in decreased activity of protein:
- CYP2C19, CYP3A4 (PMID 21349323)

Compound: asiaticoside (MeSH C004446)
